MNXR154079: Conversion of 6-beta-carboxy simvastatin lactone to acid form

Reaction: 6'-beta-carboxy-simvastatin-lactone form + H2O = 6'-beta-carboxy-simvastatin-acid form
Mass and charge balanced.
Compounds:
- 6'-beta-carboxy-simvastatin-lactone form (MNXM744460; biggM:6csmv), C25H36O7, charge 0, SMILES CCC(C)(C)C(=O)OC1CC(C(=O)O)C=C2C=CC(C)C(CCC3CC(O)CC(=O)O3)C21
- H2O (WATER; mnx:WATER), H2O, charge 0, SMILES [H]O[H]
- 6'-beta-carboxy-simvastatin-acid form (MNXM744461; biggM:6csmvacid), C25H38O8, charge 0, SMILES CCC(C)(C)C(=O)OC1CC(C(=O)O)C=C2C=CC(C)C(CCC(O)CC(O)CC(=O)O)C21

The same reaction in each source database:
- BiGG 6CSMVACIDhep (Conversion of 6-beta-carboxy simvastatin lactone to acid form): H+ + 6'-beta-carboxy-simvastatin-acid form = H2O H2O + 6'-beta-carboxy-simvastatin-lactone form
- VMH 6CSMVACIDhep: Water + 6-beta-carboxy-simvastatin-lactone form => h + 6-beta-carboxy-simvastatin-acid form
